MNXR178178: NRIDEPHOS-RXN.c

Reaction: GLNG-CPLX + phosphate = PROTEIN-NRIP + H2O
Not balanced or not checked.
Compounds:
- GLNG-CPLX (MNXM525921; seedM:cpd29287)
- phosphate (MNXM9; chebi:43474), HO4P, charge -2, SMILES [H]OP(=O)([O-])[O-]
- PROTEIN-NRIP (MNXM680871; seedM:cpd29530)
- H2O (WATER; mnx:WATER), H2O, charge 0, SMILES [H]O[H]

The same reaction in each source database:
- ModelSEED rxn28038 (NRIDEPHOS-RXN.c): H2O + PROTEIN-NRIP = Phosphate + GLNG-CPLX
